RHEA:40303: dodecanedioyl-CoA + A = (2E)-dodecenedioyl-CoA + AH2

Left side:
- dodecanedioyl-CoA [dodecanedioyl-CoA(5−)]: CHEBI:76315; formula C33H51N7O19P3S, charge -5; SMILES CC(C)(COP(=O)([O-])OP(=O)([O-])OC[C@H]1O[C@@H](n2cnc3c(N)ncnc32)[C@H](O)[C@@H]1OP(=O)([O-])[O-])[C@@H](O)C(=O)NCCC(=O)NCCSC(=O)CCCCCCCCCCC(=O)[O-]
- A [hydrogen acceptor]: CHEBI:13193; formula R, charge 0; SMILES *
Right side:
- (2E)-dodecenedioyl-CoA [trans-2-dodecenedioyl-CoA(5−)]: CHEBI:76340; formula C33H49N7O19P3S, charge -5; SMILES CC(C)(COP(=O)([O-])OP(=O)([O-])OC[C@H]1O[C@@H](n2cnc3c(N)ncnc32)[C@H](O)[C@@H]1OP(=O)([O-])[O-])[C@@H](O)C(=O)NCCC(=O)NCCSC(=O)/C=C/CCCCCCCCC(=O)[O-]
- AH2 [hydrogen donor]: CHEBI:17499; formula H2R, charge 0; SMILES [H]*[H]
Reaction SMILES (left to right): CC(C)(COP(=O)([O-])OP(=O)([O-])OC[C@H]1O[C@@H](N2C=NC3=C2N=CN=C3N)[C@H](O)[C@@H]1OP(=O)([O-])[O-])[C@@H](O)C(=O)NCCC(=O)NCCSC(=O)CCCCCCCCCCC(=O)[O-].*>>CC(C)(COP(=O)([O-])OP(=O)([O-])OC[C@H]1O[C@@H](N2C=NC3=C2N=CN=C3N)[C@H](O)[C@@H]1OP(=O)([O-])[O-])[C@@H](O)C(=O)NCCC(=O)NCCSC(=O)/C=C/CCCCCCCCC(=O)[O-].[H]*[H]
Status: approved, chemically balanced.

Literature: PMID:3707982
